PD 156252
Rattus norvegicus, Comparative Toxicogenomics Database, MeSH C106950

Interactions in context:
- PD 156252 binds to and results in decreased activity of EDNRA protein (PMID 11751199)
- PD 156252 binds to and results in decreased activity of EDNRB protein (PMID 11751199)
